EC 4.2.3.31: ent-pimara-9(11),15-diene synthase

Reaction catalysed:
- ent-copalyl diphosphate = ent-pimara-9(11),15-diene + diphosphate
Other names: PMD synthase
Comments:
- Involved in the biosynthesis of the diterpenoid viguiepinol.
Class: Lyases (EC 4.-.-.-) > Carbon-oxygen lyases (EC 4.2.-.-) > Acting on phosphates (EC 4.2.3.-)
Rhea reactions: ent-copalyl diphosphate = ent-pimara-9(11),15-diene + diphosphate (RHEA:25544)
Cofactors recorded on its proteins: a divalent metal cation (1)
Pathways recorded on its proteins:
- Antibiotic biosynthesis (1)

Swiss-Prot proteins (1 in 1 organisms):
- Streptomyces sp. (strain KO-3988): Q5KSN4
